Relations of Homo sapiens TAS2R14 in Comparative Toxicogenomics Database, through Pathway Commons
Pathway Commons computed the links between genes from records about chemicals. Many just mean that two genes share a chemical or a treatment in the cited papers.

TAS2R14 has its expression controlled by NOG [PMID 27188386].
TAS2R14 is affected by Delta(9)-tetrahydrocannabinol [PMID 29691375]; Selenium [PMID 19244175]; Vitamin E [PMID 19244175]; benzo[a]pyrene [PMID 22316170, 27901495]; butanal [PMID 26079696]; cisplatin [PMID 27392435]; crocidolite asbestos [PMID 17331233]; decabromodiphenyl ether [PMID 24834073]; dimethyl sulfoxide [PMID 24834073]; dorsomorphin [PMID 27188386]; hydrogen peroxide [PMID 18951874, 34581912]; pentanal [PMID 26079696]; phenylmercury acetate [PMID 26272509, 27188386]; silicon dioxide [PMID 25895662]; sunitinib [PMID 31533062]; theophylline [PMID 18951874]; valproic acid [PMID 23179753, 27188386].